# Aminohippuric acid
KEGG drug group DG01170

Class
- Transporter substrate
- DG02859  SLC22A6 substrate

Members
- D06890  Aminohippuric acid (USP)
- D01421  Aminohippurate sodium (USP); Sodium p-aminophippurate (JAN)  <JP>

Comment
- ATC code: V04CH30
